# The Transcription-coupled TREX/TAP Nuclear mRNA Export Complex (TREX) Family (TC 3.A.22)

Transporter Classification Database family. Class 3: Primary Active Transporters; subclass 3.A: P-P-bond-hydrolysis-driven transporters. 3 transport systems.

3.A.22.1.1  The TREX nuclear in RNA export system (Rondón et al., 2010; González-Aguilera et al., 2008).
Example: TREX complex of Saccharomyces cerevisiae SAC3 (P46674) SUS1 (TREX2) (Q6WNK7) SUB2 ATP-dependent RNA helicase (Yra1) (Q07478) Mex67 (TAP_C Superfamily)(see 1.I.1; Q99257) THO subunit 1, THP1 (Q08231) THO subunit 2, THP2 (P53552) THO subunit 2', THP2' (O13539) THO subunit 3, THP3 (Q12049) THO subunit 7, MFT1 (P33441) THO subunit HPR1 (P17629) Yra2, RNA annealing protein; export factor (P36036) [Yeast]
Substrates: (ribonucleotide)n+m
Proteins: SAC3 (P46674) - Nuclear mRNA export protein SAC3 - Saccharomyces cerevisiae (strain ATCC 204508 / S288c) (Baker's yeast); SUS1 (Q6WNK7) - SAGA complex subunit SUS1 - Saccharomyces cerevisiae (strain ATCC 204508 / S288c) (Baker's yeast); SUB2 (Q07478) - ATP-dependent RNA helicase SUB2 - Saccharomyces cerevisiae (strain ATCC 204508 / S288c) (Baker's yeast); MEX67 (Q99257) - mRNA export factor MEX67 - Saccharomyces cerevisiae (strain ATCC 204508 / S288c) (Baker's yeast) - Nucleus; THP1 (Q08231) - Nuclear mRNA export protein THP1 - Saccharomyces cerevisiae (strain ATCC 204508 / S288c) (Baker's yeast); THO2 (P53552) - THO complex subunit 2 - Saccharomyces cerevisiae (strain ATCC 204508 / S288c) (Baker's yeast); THP2 (O13539) - THO complex subunit THP2 - Saccharomyces cerevisiae (strain ATCC 204508 / S288c) (Baker's yeast); THP3 (Q12049) - Protein THP3 - Saccharomyces cerevisiae (strain ATCC 204508 / S288c) (Baker's yeast); MFT1 (P33441) - THO complex subunit MFT1 - Saccharomyces cerevisiae (strain ATCC 204508 / S288c) (Baker's yeast); HPR1 (P17629) - THO complex subunit HPR1 - Saccharomyces cerevisiae (strain ATCC 204508 / S288c) (Baker's yeast); YRA2 (P36036) - RNA annealing protein YRA2 - Saccharomyces cerevisiae (strain ATCC 204508 / S288c) (Baker's yeast); YRA1 (Q12159) - RNA annealing protein YRA1 - Saccharomyces cerevisiae (strain ATCC 204508 / S288c) (Baker's yeast)
Structures: 1OF5, 2JP7, 2KHH, 3FWB, 3FWC, 3T5V, 4C31, 4MBE, 3KIK, 3KJL, 3M99, 3MHH, 3MHS, 4FIP, 4FJC, 4FK5, 4WA6, 4WWU, 4TRQ, 5G5P, 5L3T, 5SUP, 5SUQ, 5UBP, 4ZUX, 6AQR, 6T9L, 6EXZ
PMIDs: 8948103, 9169875, 9214641, 10952996, 14562106, 12835756, 8873450, 9169867, 10517330, 12411502, 12702719, 14562095, 14718168, 15311284, 17330950, 18407956, 7813418, 15260971, 16510898, 16855026, 16760982, 18923079, 18667528, 18488019, 18003937, 17322287, 10077188, 11696331, 11156602, 11156603, 11156604, 11463828, 11675790, 12093753, 12034490, 12417727, 11979277, 12871933, 15942929, 17287358, 17563356, 9178509, 9169874, 11139493, 12206772, 10675628, 8619318, 9169873, 9707445, 11060033, 14527416, 15192704, 15665377, 8091229, 19061648, 19289793, 21149575, 8458428, 9169872, 2181275, 7941750, 8196765, 11390651, 15584090, 17922018, 19376128
Pfam: PF03943, PF12209, PF03399, PF10163, PF00270, PF00271, PF01399, PF11262, PF11732, PF09432, PF05615, PF09433, PF00076

3.A.22.1.2  
Substrates: messenger RNA
Proteins: THOC1 (Q96FV9) - THO complex subunit 1 - Homo sapiens (Human); THOC2 (Q8NI27) - THO complex subunit 2 - Homo sapiens (Human); THOC7 (Q6I9Y2) - THO complex subunit 7 - Homo sapiens (Human); THOC5 (Q13769) - THO complex subunit 5 - Homo sapiens (Human); THOC6 (Q86W42) - THO complex subunit 6 - Homo sapiens (Human); Q06J01; FYTTD1 (Q96QD9) - UAP56-interacting factor - Homo sapiens (Human); DDX39A (O00148) - ATP-dependent RNA helicase DDX39A - Homo sapiens (Human); ALYREF (Q86V81) - THO complex subunit 4 - Homo sapiens (Human)

3.A.22.1.3  
Substrates: messenger RNA
Proteins: Q9VNI8; Q9VQ76; Q9VHT2; thoc5 (Q9W1F4) - THO complex subunit 5 - Drosophila melanogaster (Fruit fly); cca (Q973E7) - CCA-adding enzyme - Sulfurisphaera tokodaii (strain DSM 16993 / JCM 10545 / NBRC 100140 / 7) (Sulfolobus tokodaii); thoc6 (Q9VTV1) - THO complex subunit 6 - Drosophila melanogaster (Fruit fly); thoc7 (Q8IRJ8) - THO complex protein 7 - Drosophila melanogaster (Fruit fly); Q2PNN5